Organism: Mus musculus
Source: CORUM
Purification: affinity chromatography technologies
Reference: PMID 16151013

Subunits (2):
- Bbc3 (BCL2 binding component 3): Bcl-2-binding component 3
- Bcl2l1 (BCL2-like 1): Bcl-2-like protein 1

Complex: PUMA-Bcl-xL complex, DNA-damage induced
The p53-Bcl-xL complex was disrupted by incubation with PUMA. The p53 released from Bcl-xL by PUMA still activated BAX and induced mitochondrial cytochrome c release.
Functions: apoptotic process; cytoplasm
